superpathway of menaquinol-10 biosynthesis

Source: MetaCyc pathway diagram

Identifier: PWY-5896

Processes:
1. chorismate <=> isochorismate
   catalysed by: PchA; MenF (needs or is activated by Mg2+) (inhibited by N-ethylmaleimide, 2-mercaptoethanol, L-dithiothreitol); EntC; MenF; DhbC; VibC; isochorismate synthase [chloroplast]; salicylate synthase; isochorismate synthase
2. 2-oxoglutarate + isochorismate + H+ => 2-succinyl-5-enolpyruvoyl-6-hydroxy-3-cyclohexene-1-carboxylate + CO2
   catalysed by: MenD (needs or is activated by thiamine diphosphate, Mn2+, Mg2+) (inhibited by tetrahydrothiamine diphosphate); MenD; AT1G68890 [chloroplast]; 2-succinyl-5-enolpyruvyl-6-hydroxy-3-cyclohexene-1-carboxylate synthase
3. 2-succinyl-5-enolpyruvoyl-6-hydroxy-3-cyclohexene-1-carboxylate => (1R,6R)-6-hydroxy-2-succinylcyclohexa-2,4-diene-1-carboxylate + pyruvate
   catalysed by: MenH; AT1G68890 [chloroplast]
4. (1R,6R)-6-hydroxy-2-succinylcyclohexa-2,4-diene-1-carboxylate => 2-succinylbenzoate + H2O
   catalysed by: O-succinylbenzoate synthase; AT1G68890 [chloroplast]; MenC
5. ATP + coenzyme A + 2-succinylbenzoate => diphosphate + AMP + 4-(2'-carboxyphenyl)-4-oxobutyryl-CoA
   catalysed by: MenE; O-succinylbenzoate-CoA ligase; MenE (needs or is activated by Mg2+) (inhibited by Hg2+, diethylpyrocarbonate, Fe2+)
6. 4-(2'-carboxyphenyl)-4-oxobutyryl-CoA + H+ => 1,4-dihydroxy-2-naphthoyl-CoA + H2O
   catalysed by: MenB; MenB (needs or is activated by hydrogencarbonate) (inhibited by nitrate, 1,4-dihydroxy-2-naphthoyl-CoA)
7. H2O + 1,4-dihydroxy-2-naphthoyl-CoA => H+ + 2-carboxy-1,4-naphthoquinol + coenzyme A
   catalysed by: DHNA-CoA thioesterase [peroxisome]; MenI; AT1G68890 [chloroplast]; 1,4-dihydroxy-2-naphthoyl-CoA hydrolase
8. 7 IPP + (2E,6E)-farnesyl diphosphate => 7 diphosphate + all-trans-decaprenyl diphosphate
   catalysed by: COQ1 (TPT, Decaprenyl-diphosphate synthase subunit 2)
9. all-trans-decaprenyl diphosphate + 2-carboxy-1,4-naphthoquinol + H+ => DMKH2-10 + diphosphate + CO2
10. SAM + DMKH2-10 => SAH + H+ + menaquinol-10
